TCAP mutation
KEGG variant 8557v2, Homo sapiens
Type: Gain of function
Gene: TCAP  titin-cap

## Variations
- mutations; OmimVar: 604488

## Networks
- Cytoskeleton in muscle cells (nt06539)

## Diseases
- Hypertrophic cardiomyopathy (H00292)

## References
- Kimura A. Molecular etiology and pathogenesis of hereditary cardiomyopathy. Circ J 72 Suppl A:A38-48 (2008) doi:10.1253/circj.cj-08-0050
- Hayashi T et al. Tcap gene mutations in hypertrophic cardiomyopathy and dilated cardiomyopathy. J Am Coll Cardiol 44:2192-201 (2004) doi:10.1016/j.jacc.2004.08.058
